Pathway: dimethylallyl diphosphate biosynthesis
Organism: Pseudomonas putida (strain ATCC 700007 / DSM 6899 / JCM 31910 / BCRC 17059 / LMG 24140 / F1)

Class: Isoprenoid biosynthesis

Sub-pathway: dimethylallyl diphosphate from (2E)-4-hydroxy-3-methylbutenyl diphosphate
Step 1 of 1: 4-hydroxy-3-methylbut-2-enyl diphosphate reductase, gene ispH (Pput_0647), UniProt A5VY55, EC 1.17.7.4
  isopentenyl diphosphate + 2 oxidized [2Fe-2S]-[ferredoxin] + H2O = (2E)-4-hydroxy-3-methylbut-2-enyl diphosphate + 2 reduced [2Fe-2S]-[ferredoxin] + 2 H(+) [RHEA:24488]
  dimethylallyl diphosphate + 2 oxidized [2Fe-2S]-[ferredoxin] + H2O = (2E)-4-hydroxy-3-methylbut-2-enyl diphosphate + 2 reduced [2Fe-2S]-[ferredoxin] + 2 H(+) [RHEA:24825]
  Cofactors: [4Fe-4S] cluster
  Function: Catalyzes the conversion of 1-hydroxy-2-methyl-2-(E)-butenyl 4-diphosphate (HMBPP) into a mixture of isopentenyl diphosphate (IPP) and dimethylallyl diphosphate (DMAPP). Acts in the terminal step of the DOXP/MEP pathway for isoprenoid precursor biosynthesis.
  Evidence for the pathway: by sequence model
